Salb-GEM: Sphingolipid metabolism
Organism: Streptomyces albus J1074
1 reaction and 1 gene.
The model file names no subsystems; reactions are grouped by the subsystem or pathway that their identifiers have in BiGG, VMH, KEGG or MetaCyc, so a group may be only a fragment of its pathway.

1. Sphinganine-1-phosphate pamlmitaldehyde-lyase, EC 4.1.2.27
   Sphinganine 1-phosphate <-> Ethanolamine phosphate + Hexadecanal  (cytoplasm)
   Genes: XNR_4310
   Note: Additional reactions based on new genes from KEGG